2-Aminobenzoate degradation pathway (EAWAG Biocatalysis/Biodegradation Database)

2-Aminobenzoate is an intermediate derived from tryptophan and other indole ring-containing compounds. The catabolism of 2-aminobenzoic acid has been well-studied. Here we only addressed the aerobic biodegradation pathway, the anaerobic pathway is documented elsewhere in the UMBBD.
Pseudomonas sp. KB740 transforms 2-aminobenzoate to 1,4-cyclohexadione via 2-amino-5-oxo-cyclohex-1-enecarboxy-CoA (Altenschmidt et al., 1991). Other pseudomonads transform it directly to catechol (Taniuchi et al., 1964). The fungus Aspergillus niger takes two steps to get to the same end (Kamath & Vaidyanathan, 1990).
Organisms known to start this pathway: Aspergillus niger; Pseudomonas aureofaciens; Pseudomonas sp.; Pseudomonas sp. KB 740.

Reactions in order from the starting compound:
1. anthraniloyl-CoA monooxygenase (EC 1.14.13.40): 2-Aminobenzoyl-CoA + 2NAD(P)H + 2H+ + O2 => 2-Amino-5-oxocyclohex-1-enecarboxyl-CoA + 2NAD(P)+ + H2O; rule bt0212: 5-unsubstituted 2-Aminobenzoyl-CoA derivative to 2-Amino-5-oxo-cyclohex-1-enecarboxy-CoA derivative; reference: Altenschmidt U, Fuchs G. Eur J Biochem (1992) 205(2): 721-7.
2. anthranilate 1,2-dioxygenase (EC 1.14.12.1): 2-Aminobenzoate + NAD(P)H + 2H+ + O2 => Catechol + NAD(P)+ + NH3 + CO2; rule bt0060: vic-Aminocarboxyaromatic to Catechol derivative; reference: TANIUCHI H, HATANAKA M, KUNO S, HAYAISHI O, NAKAJIMA M, KURIHARA N. J Biol Chem (1964) 239: 2204-11.
3. anthranilate 3-monooxygenase (EC 1.14.13.35): 2-Aminobenzoate + NADPH + H+ + O2 => 2,3-Dihydroxybenzoate + NADP+ + NH3; rule bt0065: 1-Amino-2-unsubstituted aromatic to vic-Dihydroxyaromatic + Amine; reference: Kamath AV, Vaidyanathan CS. Appl Environ Microbiol (1990) 56(1): 275-80.
4. no enzyme named: 2-Amino-5-oxocyclohex-1-enecarboxyl-CoA + 2H2O => 1,4-Cyclohexanedione + Coenzyme A + NH3 + CO2; reference: Langkau B, Ghisla S, Buder R, Ziegler K, Fuchs G. Eur J Biochem (1990) 191(2): 365-71.
5. o-pyrocatechuate decarboxylase (EC 4.1.1.46): 2,3-Dihydroxybenzoate + H+ => Catechol + CO2; rule bt0051: 2- or 3- substituted Carboxylate to RH + CO2; reference: Kamath AV, Vaidyanathan CS. Appl Environ Microbiol (1990) 56(1): 275-80.

Text map:
                                   from the
                                o-Nitrobenzoate,
                                Quinaldine and
                              Carbazole Pathways
                                    |  |
            2-Aminobenzoate         |  |     2-Aminobenzoate      2-Aminobenzoate
         Pseudomonas sp. KB740 <----+  +-->  Pseudomonas sp.     Aspergillus niger
                   |                     Pseudomonas aureofaciens      |
                   |                                |                  |
  anthranilate-CoA |                                |                  | anthranilate
            ligase |                                |                  | 3-monooxygenase
                   |                                |                  |
                   v                   anthranilate |                  v                           from the
          2-Aminobenzoyl-CoA        1,2-dioxygenase |        2,3-Dihydroxybenzoate <---------- Phthalate Family
                   |                                |                  |                            Pathway
                   |                                |                  | 2,3-dihydroxybenzoate
  anthraniloyl-CoA |                                |                  | decarboxylase
     monooxygenase |                                |                  |
                   |                                +-------+  +-------+
                   |                                        |  |
                   v                                        v  v
 2-Amino-5-oxo-cyclohex-1-enecarboxy-CoA                  Catechol
                   |                                         |
                 A |                                         |
                   v                                         |
                   |                                         v
                   v                                       to the
         1,4-Cyclohexanedione                       Nitrobenzene Pathway